Gluconeogenesis in Brucella abortus biovar 1 (strain 9-941)

Class: Carbohydrate biosynthesis

Member: Fructose-1,6-bisphosphatase class 1, gene fbp (BruAb2_0360), UniProt Q578Z3, EC 3.1.3.11
  beta-D-fructose 1,6-bisphosphate + H2O = beta-D-fructose 6-phosphate + phosphate [RHEA:11064]
  Cofactors: Mg(2+)
  Location: Cytoplasm
  Evidence for the pathway: by sequence model
Member: Glucose-6-phosphate isomerase, gene pgi (BruAb1_0311), UniProt Q57F73, EC 5.3.1.9
  alpha-D-glucose 6-phosphate = beta-D-fructose 6-phosphate [RHEA:11816]
  Location: Cytoplasm
  Evidence for the pathway: by sequence model
Member: Triosephosphate isomerase, gene tpiA (BruAb1_1144), UniProt Q57D01, EC 5.3.1.1
  D-glyceraldehyde 3-phosphate = dihydroxyacetone phosphate [RHEA:18585]
  Location: Cytoplasm
  Evidence for the pathway: by sequence model
